Caption: The production of S1P can lead to intracellular or extracellular actions. Extracellular actions are mediated by S1P1–5 receptors in an autocrine or paracrine manner. Adapted from Alvarez et al.
Paper: Sphingosine-1-phosphate receptors: Biology and therapeutic potential in kidney disease. S-K Jo, et al. Kidney Int. ;73(11):1220-1230. PMC2614447, Figure 1
Pathway figure: Sphingosine-1-phosphate receptors: Biology and therapeutic potential in kidney disease
